Pathway figure: RNA-seq profile of African American men with a clinically localized prostate cancer
Paper: RNA-seq profile of African American men with a clinically localized prostate cancer. Naoya Nagaya, et al. Prostate Int. 2021 Sep;9(3):125-131. PMC8498718, F3
Possible Homo sapiens genes, matched automatically to the figure's text: UVSSA, SELENOW, TP53, LRP2BP

Caption: The networks involving 45 RNA expression of AAs in CINJ cohort by Ingenuity Pathway Analysis (IPA) software. IPA identified two significant molecular pathways using 45 RNA expression of AAs in CINJ cohort. Red represents genes were the higher expression in AAs than CAs, and green represent genes were the lower expression in AAs than CAs. Solid lines represent the direct relationship, and dashed lines represent the indirect relationship, and arrows represent acts on. AAs, African Americans; CA, Caucasian.
